Organism: Homo sapiens

Regulation collected from pathway and interaction resources:
- STK39 (STE20/SPS1-related proline-alanine-rich protein kinase) inhibits (majority of sources) or activates [this gene product] [ELM, KEGG, LMPID, PhosphoSite, REACH, SIGNOR, iPTMnet; PMID 18270262, 21907141, 25651566, 26728390, 30248150]
- WNK4 (Serine/threonine-protein kinase WNK4) activates (majority of sources) or inhibits [this gene product] [HPRD, PhosphoPoint, PhosphoSite, REACH, SIGNOR, Sparser, Wang; PMID 12515852, 28274929, 22342722, 27942049]
- OXSR1 (Serine/threonine-protein kinase OSR1) activates [this gene product] [ELM, LMPID, PhosphoSite, REACH, SIGNOR, iPTMnet; PMID 18270262, 21164023, 30248150]
- WNK3 (Serine/threonine-protein kinase WNK3) activates [this gene product] [SIGNOR; PMID 21613606]
- Signalling regulators without a cited paper, each inhibits [this gene product]: AKT3, RPS6KA6 [KEGG]
- Signalling regulators without a cited paper, each activates [this gene product]: PASK [KEGG]
- AR (Androgen receptor) regulates transcription of [this gene product] [HTRIdb; PMID 20610535]
- FOXP3 (Forkhead box protein P3) regulates transcription of [this gene product] [HTRIdb; PMID 20554955]
- Phosphorylation at Thr46 by STK39 [PhosphoSite]; WNK4 [PhosphoSite]; OXSR1 [PhosphoSite]
- Phosphorylation at Thr50 by WNK4 [PhosphoSite, REACH, SIGNOR, Sparser; PMID 22342722]
- Phosphorylation at Thr55 by STK39 [PhosphoSite, REACH, SIGNOR; PMID 21907141, 25651566, 26728390]; WNK4 [PhosphoSite, REACH; PMID 27942049]; OXSR1 [PhosphoSite]
- Phosphorylation at Thr60 by STK39 [PhosphoSite, REACH; PMID 26728390, 30248150]; OXSR1 [PhosphoSite, REACH, SIGNOR; PMID 18270262, 30248150]
- Phosphorylation at Ser73 by OXSR1 [PhosphoSite]

Intercellular roles and location: cell surface, extracellular, intracellular, plasma membrane, receptor, transmembrane, transporter

Target: SLC12A3
Identifier: P55017
Protein name: Solute carrier family 12 member 3